KMT2A
Organism: Homo sapiens
Identifier: Q03164
Protein name: Histone-lysine N-methyltransferase 2A

Regulation collected from pathway and interaction resources:
1. MEN1 (Menin) activates KMT2A [BioGRID, DIP, ELM, HINT, HPRD, InnateDB, IntAct, SIGNOR, SPIKE; PMID 16618927, 17671196, 20818375, 22327296, 20961854, 22936661, 15199122, 16239140, 18598942, 20153263, 15640349, 16997566, 17145710, 19075677]
2. KMT2A (Histone-lysine N-methyltransferase 2A) acts on KMT2A [HINT, HPRD, IntAct, Lit-BM-17, iPTMnet; PMID 10656681, 11313484, 12393701, 12482972, 20153263, 20541251, 22665483, 24235145, 32551023]
3. ATR (Serine/threonine-protein kinase ATR) activates KMT2A [PhosphoSite, REACH, RLIMS-P, SIGNOR, Sparser, iPTMnet; PMID 20818375, 24148750, 25841987, 27220480, 27308325, 33335960, 4709074]
4. TASP1 (Threonine aspartase 1) acts on KMT2A [HPRD, HPRD-phos; PMID 12393701, 12482972, 14636557]
5. PAX7 (Paired box protein Pax-7) activates KMT2A [SIGNOR; PMID 22863532]
6. FOXP3 (Forkhead box protein P3) regulates transcription of KMT2A [HTRIdb; PMID 20554955]
7. SOX4 (Transcription factor SOX-4) induces transcription of KMT2A [TRRUST, DoRothEA confidence D; PMID 20019190]
8. hsa-miR-221 targets the mRNA of KMT2A [miRTarBase; PMID 19749093]
9. Small molecules without a cited paper, each acts on KMT2A: 11296583, 30323, 31703, 451668, 49846579, 5352062, 60700, 6253, 6918638, 6918837 [CancerDrugsDB]
10. HOTAIR acts on KMT2A [ncRDeathDB; PMID 23375982]
11. Phosphorylation at Ser516 by ATR [PhosphoSite, REACH, RLIMS-P, SIGNOR, Sparser; PMID 20818375, 24148750, 25841987, 27220480, 27308325, 33335960, 4709074]
12. Cleavage at Asp2666 by TASP1 [HPRD; PMID 12393701, 12482972, 14636557]
13. Cleavage at Asp2718 by TASP1 [HPRD; PMID 12393701, 12482972, 14636557]
14. Binding partners, no direction known: AR [HINT, IntAct; PMID 22722839, 33640491]; ASB2 [BioGRID, InnateDB; PMID 22174154]; ASH2L [HINT, HPRD, IntAct, SPIKE; PMID 15960975, 16892064, 19556245, 23870121, 24235145, 26886794, 27563068, 28182322, 31485071, 31544921, 33961781, 34012049, 34928138, 36108631, 15199122, 16878130, 17145710]; BMI1 [HPRD, SPIKE; PMID 12829790]; CREBBP [HINT, HPRD, Lit-BM-17, SPIKE; PMID 11259575, 12205094, 16799563, 17707401, 23651431]; CXXC1 [SPIKE; PMID 18082152]; HCFC1 [HINT, HPRD, SPIKE; PMID 15199122, 23870121, 17145710]; HCFC2 [HINT, HPRD, SPIKE; PMID 15199122, 33961781, 17145710]; PPIE [BioGRID, HINT, HPRD, IntAct, Lit-BM-17, SPIKE; PMID 18676843, 11313484, 20541251, 37075125, 12829790, 17145710]; PPP1R15A [HPRD, Lit-BM-17, MPPI; PMID 10490642]; PSIP1 [ELM, HINT, SPIKE; PMID 22327296, 25082813, 25305204, 29997176, 18598942]; RBBP5 [HINT, HPRD, IntAct, SPIKE; PMID 15199122, 15960975, 19556245, 21220120, 23870121, 26886794, 27563068, 28182322, 31400120, 31485071, 31544921, 31804488, 33961781, 34012049, 34928138, 36108631, 16878130, 17145710]; SET [HINT, HPRD, Lit-BM-17, MPPI; PMID 33961781, 9353299]; TAF9 [BioGRID, HPRD; PMID 10821850]; WDR5 [BioGRID, ELM, HINT, HPRD, IntAct, Lit-BM-17, SPIKE; PMID 18840606, 22989411, 27598236, 22266653, 22665483, 15960975, 18829459, 19556245, 20581860, 20818375, 21220120, 23870121, 24680668, 27563068, 28182322, 31400120, 31485071, 31544921, 31804488, 33961781, 34012049, 34928138, 15199122, 20305087, 26186194, 27705803, 16878130]

Intercellular roles and location: intracellular, receptor